Caption: Schematic representation of the biosynthetic pathway of methionine and the metabolism of AdoMet in yeast.
Paper: Involvement of S-adenosylmethionine in G1 cell-cycle regulation in Saccharomyces cerevisiae. Masaki Mizunuma, et al. Proc Natl Acad Sci U S A. 2004 Apr 20;101(16):6086-6091. PMC395927, F1
Pathway figure: Schematic representation of the biosynthetic pathway of methionine and the metabolism of AdoMet in yeast
